proline biosynthesis II (from arginine)

Organism: Homo sapiens
Source: HumanCyc (Pathway Commons 12) PWY-4981

Steps in order:

Reaction 1: L-arginine + H2O → ammonia + L-citrulline + H+
Reaction: H2O + arg => ammonia + H+ + L-citrulline
Takes place in: cytosol
EC 3.5.3.6
Leads to: step 2, step 3

Reaction 2: L-ornithine + carbamoyl-phosphate → L-citrulline + phosphate + H+
Reaction: carbamoyl-phosphate + L-ornithine <=> H+ + phosphate + L-citrulline
Takes place in: cytosol
Catalyst: OTCase [cytoplasm] | OTCase; inhibited by Zn2+; inhibited by dithiothreitol; inhibited by L-2-aminopentanoate; activated by 2-mercaptoethanol (EC 2.1.3.3)
Where:
  OTCase (as a complex) = complex of 3 OTCase
  L-2-aminopentanoate = L-2-aminopentanoic acid
  2-mercaptoethanol = mercaptoethanol
Evidence (PubMed): 3782067, 893420
Leads to: step 4

Reaction 3: L-citrulline + H2O + H+ → L-ornithine + CO2 + ammonia
Reaction: H2O + L-citrulline + H+ => ammonia + L-ornithine + CO2
Takes place in: cytosol
EC 3.5.1.20
Leads to: step 4

Reaction 4: L-ornithine + 2-oxoglutarate ↔ L-glutamate + L-glutamate gamma-semialdehyde
Reaction: L-ornithine + 2-oxoglutarate <=> L-glutamate gamma-semialdehyde + glt
Takes place in: cytosol
Catalyst: Ornithine aminotransferase, renal form (OAT) [mitochondrial matrix] | ornithine aminotransferase with cofactor pyridoxal-P (EC 2.6.1.13)
Where:
  L-glutamate gamma-semialdehyde = L-glutamic 5-semialdehyde
  ornithine aminotransferase = complex of 4 Ornithine aminotransferase, renal form (OAT)
Evidence (PubMed): 6819292
Leads to: step 5

Reaction 5: L-glutamate gamma-semialdehyde ↔ (S)-1-pyrroline-5-carboxylate + H2O + H+
Reaction: L-glutamate gamma-semialdehyde => (S)-1-pyrroline-5-carboxylate + H+ + H2O
Takes place in: cytosol
Leads to: step 6

Reaction 6: (S)-1-pyrroline-5-carboxylate + NAD(P)H + 2 H+ → L-proline + NAD(P)+
Reaction: NAD(P)H + (S)-1-pyrroline-5-carboxylate + 2 H+ => pro + NAD(P)+
Takes place in: cytosol
Catalyst: pyrroline 5-carboxylate reductase isoform (PYCR2) | P5CR 3 (PYCR3) | P5CR 1 (PYCR1) | P5CR 1; inhibited by NADP+ (EC 1.5.1.2)
The enzyme can accept both NADH and NADPH, but its affinity to NADPH is 15-fold higher than its affinity to NADH. In addition, its affinity to (S)-1-pyrroline-5-carboxylate is 5-10 fold higher when NADPH is the cofactor than when NADH is the cofactor. Paradoxically, the reaction rate is about 10 fold faster when NADH is used. The Km values provided are for the enzyme with an NADPH cofactor. NADP+ inhibits the enzyme by competing with the nucleotide cofactor (PMID 2722838).
Where:
  P5CR 1 = complex of 10 P5CR 1 (PYCR1)
Evidence (PubMed): 2722838

Participating genes (5): OAT, OTC, PYCR1, PYCR2, PYCR3